Organism: Homo sapiens
Source: PhosphoSitePlus regulatory sites

Modified sites with a known effect (1):
- S47 phosphorylation: ELVLALRsEEDGLAE | function: activity, induced; protein degradation; protein processing | process: exocytosis, induced | note: stabilizes against cleavage of propeptide; LDL-receptor activity induced, LDLR degradation | PMID 18498363; 31553664

Protein: PCSK9 (proprotein convertase subtilisin/kexin type 9)
Protein type: Cell development/differentiation; EC 3.4.21.-; Protease; Secreted; Secreted, signal peptide
UniProt: Q8NBP7
